NOS3: innate immunity interactions
Curated in InnateDB. Organism: Homo sapiens.

- VDAC1 and VDAC2 physically associate with NOS3 (physical association). anti bait coimmunoprecipitation, epithelial cell, pulmonary artery, PMID 22842492